Enhanced pinocembrin production in Escherichia coli by regulating cinnamic acid metabolism
Enhanced pinocembrin production in Escherichia coli by regulating cinnamic acid metabolism. Weijia Cao, et al. Sci Rep. 2016;6:32640. PMC5009306, F1

PAL: phenylalanine ammonia lyase, 4CL: 4-coumarate:CoA ligase, CHS: chalcone synthase, CHI: chalcone isomerase.
